Reaction: Acceptor + Glutaramyl-CoA <-> Reduced acceptor + 5-Amino-5-oxopent-2-enoate (SABIO-RK)

Homo sapiens: glutaryl-CoA dehydrogenase (EC 1.3.8.6), GCDH (Q92947). Source: The Function of Arg-94 in the Oxidation and Decarboxylation of Glutaryl-CoA by Human Glutaryl-CoA Dehydrogenase (PMID 11024031).
  - Glutaramyl-CoA + Acceptor => 5-Amino-5-oxopent-2-enoate + Reduced acceptor; rate law Michaelis-Menten; recombinant; pH 7.6, 25 °C; kcat/Km(Glutaramyl-CoA) 1.4e+06 M^-1 s^-1, Km(Glutaramyl-CoA) 1.6e-06 ± 3e-07 M, concentration(Acceptor) 0.0002 M, concentration(Glutaramyl-CoA) 0 to 2.5e-05 M, kcat 2.2 ± 0.2 s^-1
  - Glutaramyl-CoA + Acceptor => 5-Amino-5-oxopent-2-enoate + Reduced acceptor
  - Acceptor + Glutaramyl-CoA => Reduced acceptor + 5-Amino-5-oxopent-2-enoate
Homo sapiens: medium-chain-acyl-CoA dehydrogenase (EC 1.3.8.7), GCDH (Q92947). Source: Alternate substrates of human glutaryl-CoA dehydrogenase: structure and reactivity of substrates, and identification of a novel 2-enoyl-CoA product (PMID 11802727).
  - Glutaramyl-CoA + Acceptor => 5-Amino-5-oxopent-2-enoate + Reduced acceptor; rate law Michaelis-Menten; recombinant; pH 8, 25 °C; concentration(Glutaramyl-CoA) 0 to 3e-05 M, Km(Glutaramyl-CoA) 6.6e-06 ± 2.1e-06 M, kcat 2.7 ± 0.2 s^-1, kcat/Km(Glutaramyl-CoA) 4.1e+05 M^-1 s^-1, concentration(Acceptor) 0.0002 M